Methylglyoxal degradation in Francisella tularensis subsp. mediasiatica (strain FSC147)

Class: Secondary metabolite metabolism

Sub-pathway: (R)-lactate from methylglyoxal
Step 2 of 2: Hydroxyacylglutathione hydrolase, gene gloB (FTM_0616), UniProt B2SFR3, EC 3.1.2.6
  an S-(2-hydroxyacyl)glutathione + H2O = a 2-hydroxy carboxylate + glutathione + H(+) [RHEA:21864]
  Cofactors: Zn(2+)
  Evidence for the pathway: by sequence model
